Relations of Homo sapiens ESR1 in Comparative Toxicogenomics Database, through Pathway Commons (part 3 of 3)
Pathway Commons computed the links between genes from records about chemicals. Many just mean that two genes share a chemical or a treatment in the cited papers.

ESR1 is affected by 4-Hydroxy-N-desmethyltamoxifen [PMID 19244106]; 4-Hydroxybenzophenone [PMID 11354909]; 4-Hydroxytestosterone [PMID 29702199]; 4-Propylphenol [PMID 18028983]; 4-bromophenyl 2,4-dibromophenyl ether [PMID 19672399]; 4-chloro-3,5-dimethylphenol; 4-ethylphenol; 4-hexylbenzene-1,3-diol [PMID 19063592]; 4-hydroxy-17beta-estradiol [PMID 9048584, 23685341]; 4-methylquinoline [PMID 30896932]; 4-nonylphenol [PMID 11403899, 12127041, 16393665, 16759644, 17141713, 17174995 and 5 more]; 4-octylphenol [PMID 18028983]; 4-terpineol [PMID 31393563]; 4-tert-Butylcyclohexyl acetate; 4-tert-butylphenol [PMID 18028983]; 4-tert-octylphenol [PMID 10964929, 12737316, 17141713, 17258427, 34725835]; 5-aza-2'-deoxycytidine [PMID 17533736, 17891453, 18092350, 18264725, 18701604, 19027819 and 3 more]; 5-azacytidine [PMID 22558281]; 5alpha-pregnane-3,20-dione [PMID 17683929]; 6-methylquinoline [PMID 30896932]; 6-oxocampestanol [PMID 32001316]; 6-prenylnaringenin [PMID 32986415]; 6alpha-methylprednisolone; 7,12-dimethyltetraphene; 8-methylquinoline [PMID 30896932].
ESR1 is affected by 9,9-bis(4-hydroxyphenyl)fluorene [PMID 28248286]; 9-cis-retinoic acid [PMID 19340624]; 9-phenanthrol; Aflatoxin B2 alpha [PMID 30157460]; Aluminum [PMID 31945389]; Arsenic [PMID 15026472, 17306315, 33047385]; Arsenic Trioxide [PMID 12014631, 15073043, 15283693, 19088370, 20458559, 21687957 and 2 more]; Benzyl parahydroxybenzoate; Benzyl salicylate [PMID 19338011, 22197706]; Bisphenol A diglycidyl ether [PMID 32619634]; Bisphenol A glycidylmethacrylate [PMID 11145352]; Bisphenol B [PMID 11750080, 12504345, 21256200, 24856822, 30582956, 30951782 and 5 more]; Bromophos-ethyl [PMID 15064155]; Butylbenzyl phthalate [PMID 11403899, 16326419, 22949852, 24994688, 28571686, 30851587]; Butylparaben [PMID 19654335, 22562034, 23524099, 25012808, 25128701, 26502914 and 1 more]; CH-223191 [PMID 32986415]; Camphor; Chlorobenzilate [PMID 15064155]; Ciclesonide; DDD [PMID 15064155, 21295777, 26022396]; DDE [PMID 9118873, 9860891, 14579009, 15064155, 17174995, 18275596 and 7 more]; DDT [PMID 9860891, 11485867, 15064155, 16329587, 18801367, 21295777 and 9 more]; Delta(9)-tetrahydrocannabinol [PMID 32647869]; Deoxymiroestrol; Di-n-hexyl phthalate [PMID 28571686].
ESR1 is affected by Di-n-octyl phthalate [PMID 28571686]; Diallyl sulfide [PMID 34724321]; Dibenzo[a,h]pyrene [PMID 26022396]; Dichlofenthion [PMID 15064155]; Dicyclohexyl phthalate [PMID 28571686, 28717100]; Dioxins; Diphenolic acid; Dithiopyr; Dithiothreitol; EPN [PMID 15064155]; Ethalfluralin; Ethyl cinnamate; Flavonoids analog; Flumetralin; Glucose [PMID 16621514, 23690508]; Glutathione ethyl ester [PMID 26149760]; Glyphosate [PMID 19539684, 23756170, 24364672, 27287056, 28711546, 29746933 and 6 more]; Gold [PMID 36057382]; Goserelin [PMID 16973256]; Heptachlor epoxide [PMID 15064155]; Heptyl p-hydroxybenzoate; ICI-164384; Icaritin [PMID 22613215]; Indeno[1,2,3-cd]pyrene; Isobutylparaben.
ESR1 is affected by Isopropylparaben; Isoxanthohumol [PMID 12623674]; LY 117018; LY294002 [PMID 15947004, 19661335]; Laurolactam; M1; M2; MK 571; MeIQx [PMID 16533016]; Melengestrol acetate; Methyl palmitate; Mitotane [PMID 8930550, 9118873, 10580743, 14579009, 26139245, 28531659]; Monobutylphthalate [PMID 35861251]; Moxestrol [PMID 9048584, 10875235, 14617632]; N,N-diethyl-m-toluamide [PMID 27091632]; N-Desmethyltamoxifen [PMID 19244106]; N-[2-(4-bromocinnamylamino)ethyl]isoquinoline-5-sulfonamide [PMID 20360387]; N-acetyl-L-cysteine [PMID 18829485, 26149760]; N-benzyloxycarbonyl-L-leucyl-L-leucyl-L-leucinal [PMID 12612060, 14702340, 14750165, 15965230, 16055746, 16965676 and 6 more]; N-hydroxy-PhIP [PMID 16533016]; N-methyl-4-phenylpyridinium [PMID 31381935]; Nafoxidine [PMID 9048584]; Nicotine [PMID 27552315]; Nisoldipine [PMID 25257666]; Nonylphenol [PMID 8800639, 9171990, 9439733, 12062901, 12504345, 14579009 and 19 more].
ESR1 is affected by Norethynodrel; Norgestrel; O-Desmethylangolensin; Oxadiazon; PP2 [PMID 15615701, 17513867, 19815064]; PhIP [PMID 15319301, 16533016]; Phenethyl salicylate [PMID 22197706]; Pirarubicin [PMID 25257666]; Pyridate [PMID 15253041]; RU 58668 [PMID 15868441, 20599613]; Resveratrol [PMID 9391166, 10854714, 11014220, 11218048, 11507064, 12594813 and 22 more]; Rhapontigenin [PMID 17935960]; Rosiglitazone; S-Adenosyl-L-methionine [PMID 22558281]; SB 203580 [PMID 19194971, 24586459]; Selamectin [PMID 26078298]; Temsirolimus [PMID 16954435]; Testosterone propionate; Tetrachlorobisphenol A [PMID 21561829, 28407592, 29152682, 31388671, 33582643]; Thiamethoxam; Trenbolone acetate; Triphenylethylene; Tris(2-ethylhexyl) phosphate [PMID 24844797]; U0126 [PMID 19088370, 20406620, 25728338, 31614463]; Urolithin A.
ESR1 is affected by Vincristine [PMID 35263089]; Zinc deficiency [PMID 14640689]; acetochlor; acrolein [PMID 19527780]; adenosine [PMID 29360751]; afimoxifene [PMID 9048584, 9751507, 9846162, 11751013, 14709801, 14754635 and 23 more]; aflatoxin B1 [PMID 19770486, 28965971, 29274131, 30157460]; agrochemical [PMID 29277902]; alachlor [PMID 9118873, 9168004, 14579009]; aldicarb [PMID 9126867]; aldrin [PMID 14579009, 15064155, 21295777, 26022396]; alizarin; all-trans-phytoene [PMID 17051425]; all-trans-phytofluene [PMID 17051425]; all-trans-retinoic acid [PMID 17387344]; all-trans-retinol [PMID 19340624]; alpha-Methylstyrene; alpha-Zearalanol [PMID 11331656, 22045033, 25106122]; alpha-hexachlorocyclohexane [PMID 26022396]; alpha-mangostin [PMID 24480042]; alpha-naphthoflavone [PMID 15253042, 35181438]; alpha-terpineol [PMID 31393563]; amsacrine; androst-4-ene-3,17-dione; androst-5-ene-3beta,17beta-diol [PMID 9048584].
ESR1 is affected by androstane-3,17-diol; anethole [PMID 12818366]; anthracene [PMID 30980910]; apigenin [PMID 14579009, 16118406, 16541309, 16860978, 28396216]; arsenite(3-) [PMID 11014213, 18991936, 23974009, 25543096, 31646340]; artesunate; atrazine [PMID 8858116, 9118873, 14579009, 15056801]; avobenzone; azadirachtin A; azinphos-methyl; baicalein [PMID 38230788]; bazedoxifene [PMID 28704378]; bendiocarb [PMID 9126867]; benidipine [PMID 25257666]; benomyl [PMID 14579009]; benzamide [PMID 17157789]; benzo[a]pyrene [PMID 11922773, 12441364, 15253042, 16972788, 17583486, 18634860 and 12 more]; benzo[b]fluoranthene [PMID 28728110]; benzo[d]isothiazol-3-one [PMID 14702633]; benzo[e]pyrene [PMID 30157460]; benzoates [PMID 16756374]; benzophenone; benzyl benzoate [PMID 19338011]; berberine [PMID 30818834]; beta-Zearalanol [PMID 11331656, 25106122, 25455890].
ESR1 is affected by beta-carotene [PMID 17051425, 19340624]; beta-hexachlorocyclohexane [PMID 12948864, 15064155, 20206645, 21295777, 26022396]; beta-naphthoflavone; bicalutamide; bifenthrin [PMID 20097460]; biochanin A [PMID 14579009]; biphenyl [PMID 22562034]; biphenyl-2-ol [PMID 12737316, 12822488]; biphenyl-4,4'-diol; biphenyl-4-ol [PMID 12737316, 18028983]; bis(2-ethylhexyl) phthalate [PMID 16756374, 20382090, 24994688, 28571686, 28871463, 30851587 and 3 more]; bisphenol A [PMID 9751507, 9783916, 10580743, 10964929, 11108262, 11145352 and 267 more]; bisphenol A dimethacrylate [PMID 11145352]; bisphenol F [PMID 18973785, 26916392, 29195089, 30195206, 30196065, 30582956 and 5 more]; bisphenol F diglycidyl ether [PMID 32619634]; bortezomib [PMID 30818834]; brassinolide [PMID 20833159]; bromoethane [PMID 15922381]; bromuconazole; butylated hydroxyanisole [PMID 12822488, 14579009, 16756374, 19063592]; cadmium atom [PMID 16635015, 17125913, 24015267, 31646340, 33040242]; cadmium dichloride [PMID 17125913, 17716812, 20219890, 24236210, 27514991, 30682495 and 1 more]; calcitriol [PMID 16002434, 26485663]; calcium dihydroxide [PMID 22083529]; camptothecin.
ESR1 is affected by captan; carbamazepine [PMID 16965676]; carbaryl [PMID 9126867]; carfilzomib [PMID 30818834]; cedrol; chloramphenicol [PMID 22083529]; chlordecone [PMID 9118873, 9439733, 9751507, 14579009, 15253041, 17141713]; chlormidazole [PMID 30818834]; chlornitrofen [PMID 15064155]; chlorobenzenes [PMID 21295777]; chloropropylate [PMID 15064155]; chlorpyrifos [PMID 15064155, 22562034, 26079056, 26812056, 28728110, 31521933 and 4 more]; chlorpyrifos-methyl; chrysene [PMID 11922773]; chrysin [PMID 16972788]; ciclopirox; cilnidipine [PMID 25257666]; citral [PMID 12495555]; clionasterol; clomiphene [PMID 9048584, 19233257]; cobalt atom; cobalt dichloride [PMID 12746304]; colforsin daropate hydrochloride [PMID 31278978]; copper(II) chloride [PMID 12746304, 17716812]; corticosterone [PMID 29625166].
ESR1 is affected by cortisol; coumaphos; coumarins [PMID 17275315]; coumestrol [PMID 9048584, 11867264, 15084758, 16118406, 16328721, 16566672 and 5 more]; curcumin [PMID 15899841, 18347134, 23222814, 24211270]; cyanazine [PMID 8858116]; cycloheximide [PMID 22399296, 24586459]; cyclophosphamide [PMID 16322899]; cyclosporin A [PMID 27989131]; cyfluthrin [PMID 15064155]; cyhalothrin [PMID 18419197, 20097460]; cypermethrin [PMID 15064155, 20397420, 20574910, 24388911, 24810582, 29253587]; cyprodinil; cyproterone acetate; daidzein [PMID 11403899, 14579009, 15084758, 16033089, 16118406, 19161236 and 5 more]; danazol; daunorubicin [PMID 25257666]; dehydroepiandrosterone [PMID 25969534]; deisopropylatrazine [PMID 8858116]; delta-hexachlorocyclohexane [PMID 15064155, 26022396]; deoxynivalenol [PMID 35588983]; dexamethasone [PMID 16691199, 19022236, 23183181]; diarylheptanoid [PMID 19654927, 23552522]; diazinon [PMID 22562034, 28728110]; dibenzothiophene [PMID 33314207].
ESR1 is affected by dibenzoylmethane [PMID 16051634]; dibutyl phthalate [PMID 16326419, 18980245, 19643168, 28571686]; dichlorvos [PMID 22562034]; diclofenac [PMID 29777833]; dicofol [PMID 15064155]; dieldrin [PMID 9168004, 11922773, 14579009, 15064155, 15261991, 17174995 and 3 more]; dienestrol [PMID 9048584, 19233257, 25012808]; diethyl phthalate [PMID 24994688]; diethylstilbestrol [PMID 9048584, 9439733, 9751507, 9846162, 10964929, 11108262 and 34 more]; digitoxin; diheptyl phthalate; diisobutyl phthalate [PMID 28571686]; diisononyl phthalate [PMID 28571686]; dimethoate [PMID 22562034]; dimethomorph; dimethyl sulfoxide [PMID 16675542]; dimethylarsinic acid [PMID 23192986]; diniconazole; dioscin [PMID 24742230]; dioxygen [PMID 19578757, 24333797, 24846829, 30851587]; dipentyl phthalate [PMID 28571686]; diphenylmethanol; dipropyl phthalate; disulfiram; diuron.
ESR1 is affected by dobutamine; dodecylamine; doxorubicin [PMID 16322899, 19351845, 25257666]; dronedarone; emetine; emodin [PMID 19161236]; endosulfan [PMID 9118873, 9860891, 14579009, 15064155, 15261991, 17174995 and 7 more]; endrin [PMID 15064155, 26022396, 26139245]; enilconazole; enzacamene [PMID 12765243]; equilin [PMID 11750080, 12504345, 22562034, 24689804]; equol [PMID 16118406]; erlotinib hydrochloride [PMID 34463000]; estriol [PMID 9048584, 12127041, 18026938, 19820872, 22000336, 22045033 and 4 more]; estrogen [PMID 11029009, 12021401, 18657504, 25014179, 28539435, 35077665]; estrone [PMID 9048584, 11331656, 11750080, 12127041, 17539551, 18026938 and 10 more]; ethanol [PMID 15659783, 23591044]; ethion [PMID 15064155]; ethyl myristate; ethylenediaminetetraacetic acid [PMID 22083529]; ethylparaben [PMID 25012808]; etoposide [PMID 30818834]; eugenol [PMID 12495555]; exemestane; fatty acid [PMID 32739470].
ESR1 is affected by felodipine [PMID 25257666]; fenamiphos; fenarimol [PMID 15064155, 15261991, 20143881, 26812056]; fenbuconazole; fenhexamid [PMID 20143881, 23052036, 26812056]; fenitrothion; fenofibrate [PMID 29134746]; fenthion; fenvalerate [PMID 15064155, 20410157, 24388911]; finasteride; fingolimod hydrochloride [PMID 29654831]; fipronil [PMID 27091632]; flame retardant; fluazifop-butyl [PMID 15064155]; flucythrinate [PMID 15064155]; fludioxonil [PMID 20143881, 23052036, 23436777, 26812056]; flumethrin [PMID 34142587]; fluoranthene [PMID 12441364, 30980910]; fluorotelomer alcohol [PMID 16393665, 17603182, 21984479]; fluoxastrobin [PMID 30818834]; flutamide [PMID 16003321, 21128595]; flutolanil [PMID 17904202]; formaldehyde [PMID 27905399]; formestane [PMID 29702199]; formononetin.
ESR1 is affected by fulvestrant [PMID 9048584, 11867264, 12441364, 12612060, 12650720, 12927369 and 97 more]; galaxolide; gefitinib [PMID 16261397]; geldanamycin [PMID 11448926, 16037132, 24211270]; gemcitabine; genistein [PMID 9048584, 10964929, 11368622, 11403899, 11485867, 11502892 and 49 more]; geraniol [PMID 12495555]; gestodene; ginsenoside Re; glyceollin [PMID 19797619]; glycitein [PMID 14579009]; heptachlor [PMID 18980245, 26022396, 26139245]; herbicide [PMID 19539684]; hexachlorobenzene [PMID 19879930, 22245120, 28923513, 29277037, 35181438]; hexachlorocyclohexane [PMID 14579009, 16329587, 21295777, 26022396, 26139245]; hexachlorophene [PMID 15081572]; hexestrol [PMID 9048584, 19233257, 23383871]; hydralazine [PMID 15862127, 30896932]; hydrogen peroxide [PMID 21179406, 22083529]; hydroquinone [PMID 31256213]; hydroxyflutamide [PMID 18275596]; icariside II; idarubicin [PMID 25257666]; imidacloprid [PMID 35457321]; imidazoles.
ESR1 is affected by indole-3-methanol [PMID 11110848, 16434996, 20570586]; ipriflavone; iprodione; isofenphos [PMID 15064155]; isoflavones [PMID 11485867]; isoprothiolane [PMID 17904202]; isorhamnetin; ivermectin [PMID 26078298]; kaempferol [PMID 14579009, 15182386, 16118406, 18980245, 20846786]; lacidipine [PMID 25257666]; lactone [PMID 14702340]; lapatinib [PMID 15665275]; lead(II) chloride [PMID 12746304]; leptomycin B [PMID 15899841]; leptophos [PMID 15064155]; lercanidipine [PMID 25257666]; levonorgestrel; lidocaine [PMID 22083529]; linalool [PMID 31393563]; linalyl acetate [PMID 31393563]; linuron; liquiritigenin [PMID 25106122, 28396216]; liraglutide [PMID 34534549]; lithium chloride [PMID 16076840]; luteolin [PMID 14579009].
ESR1 is affected by luteolin 7-O-beta-D-glucoside [PMID 31381935]; lycopene [PMID 16886892, 17051425]; malathion [PMID 22562034]; mancozeb [PMID 33396126]; manidipine [PMID 25257666]; masoprocol; medroxyprogesterone acetate [PMID 20843944]; melatonin [PMID 15813899, 16030176, 16051031, 16635015, 26990689, 27551335]; menadione [PMID 15081572]; mercury dichloride [PMID 12746304, 17716812]; mestranol [PMID 12623674]; metconazole; metformin [PMID 22132214]; methanol [PMID 15659783]; methapyrilene [PMID 30157460]; methiocarb [PMID 15064155]; methomyl [PMID 9126867]; methoxyacetic acid [PMID 15103026, 18486176, 20049119]; methoxychlor [PMID 8829249, 9171990, 9439733, 9751507, 10580743, 11485867 and 12 more]; methyl laurate; methyl oleate; methyl salicylate [PMID 19527780]; methylarsonic acid [PMID 23192986]; methylparaben [PMID 22562034, 25128701, 29846718]; methyltestosterone [PMID 23383871, 38133387].
ESR1 is affected by metolachlor; mirex [PMID 21295777]; mithramycin [PMID 19593637]; mono(2-ethyl-5-oxohexyl) phthalate [PMID 38042133]; mono(2-ethylhexyl) phthalate [PMID 33631300, 35861251, 38042133]; mono(5-carboxy-2-ethylpentyl) phthalate [PMID 38042133]; monobenzyl phthalate [PMID 28571686, 35861251]; monoethyl phthalate [PMID 35861251]; myclobutanil; mycophenolic acid; n-propyl gallate [PMID 16756374]; nandrolone; naphthalene [PMID 30980910]; napropamide; nebivolol; nicardipine [PMID 25257666]; nickel dichloride [PMID 12746304]; nifedipine [PMID 25257666]; nilutamide; nitrazepam; nitrofen; norethisterone; norethisterone acetate; notoginsenoside R1 [PMID 26362186]; octadecanoic acid.
ESR1 is affected by octamethylcyclotetrasiloxane; octocrylene; okadaic acid [PMID 15965230, 19800873]; oryzalin; ospemifene [PMID 27163517]; oxamyl [PMID 9126867]; oxime; oxybenzone; oxymetholone; ozone [PMID 35430440]; p-tert-Amylphenol [PMID 19233257]; paclitaxel [PMID 15283693, 19340624]; paracetamol [PMID 15713566]; paraoxon [PMID 22562034]; parathion [PMID 22562034]; parathion-methyl; pendimethalin [PMID 15064155, 20143881]; pentachlorophenol [PMID 9171990, 15081572]; perfluorobutanesulfonic acid; perfluorobutyric acid; perfluorodecanoic acid; perfluorohexanesulfonic acid; perfluorononanoic acid; perfluorooctane-1-sulfonic acid [PMID 21984479, 22269386, 23074026]; perfluorooctanoic acid [PMID 25868421, 29846718].
ESR1 is affected by perfluoropentanoic acid; perfluoroundecanoic acid [PMID 21163906]; permethrin [PMID 15064155, 19095286, 20397420, 20410157, 24388911]; pesticide [PMID 20143881, 26022396]; phenanthrene [PMID 30980910]; phenol [PMID 22083529]; phenolphthalein [PMID 25012808]; phenols; phenothrin [PMID 15118252]; phenthoate [PMID 15064155]; phenyl salicylate [PMID 22197706]; phloretin; phorbol 13-acetate 12-myristate [PMID 9706865, 10633228, 20559769]; phosalone; phoxim; phthalic acid [PMID 14579009, 14702340]; phytoestrogen [PMID 16033089, 16731787]; picene; pirfenidone [PMID 22399296]; pirimicarb [PMID 15261991]; pirimiphos-methyl [PMID 15064155]; platycodin D [PMID 23867902]; polybromobiphenyl [PMID 19672399]; polychlorobiphenyl [PMID 12377985, 21295777]; polycyclic arene [PMID 30980910].
ESR1 is affected by polyphenol [PMID 30077407]; prallethrin; procaine [PMID 22083529]; prochloraz [PMID 15130599, 15261991, 18800561]; prochlorperazine; procymidone; progesterone [PMID 16002535, 18037150, 19094096, 22562034, 25012808]; propamocarb [PMID 26812056]; propanil; propargite; propiconazole; propoxur [PMID 9126867]; propylparaben [PMID 22562034, 25128701]; propyzamide; prostaglandin E2 [PMID 20093341]; prothiofos [PMID 15064155]; pterostilbene [PMID 27159275]; pyrazoles; pyrene [PMID 30980910]; pyridaben [PMID 20143881, 30818834]; quercetin [PMID 11502892, 15185748, 16118406, 19233257, 22613215, 23200735 and 3 more]; quercetin 3-O-beta-D-galactopyranoside [PMID 22613215]; quinaldine [PMID 30896932]; quinalphos [PMID 15064155]; quinizarin.
ESR1 is affected by quinolin-4-ol [PMID 30896932]; quinolin-6-ol [PMID 30896932]; quinoline [PMID 30896932]; quinoline yellow [PMID 31957441]; ractopamine; radicicol [PMID 11448926]; raloxifene hydrochloride [PMID 9751507, 11535548, 11867264, 16497877, 17299137, 17395694 and 11 more]; resmethrin; resorcinol; ritonavir [PMID 16551874]; rotenone [PMID 30818834]; royal jelly [PMID 15946813]; rubitecan; salicylates; salsolinol [PMID 24020587]; selenomethylselenocysteine [PMID 18855134]; semicarbazide [PMID 19788891]; silibinin [PMID 16076518]; simazine [PMID 8858116]; sirolimus [PMID 19016759]; sodium arsenite [PMID 14691202, 16452187, 17077188, 17283378, 20598115, 21776218 and 9 more]; sodium benzoate [PMID 22562034]; sophoraflavanone B [PMID 12623674, 17716812, 32986415, 34848279]; staurosporine; stilben-4-ol.
ESR1 is affected by styrenes; sulindac sulfide [PMID 16740773]; sulindac sulfone [PMID 16740773]; sunitinib [PMID 31533062]; tamibarotene [PMID 25257666]; tamoxifen [PMID 9048584, 9439733, 11748029, 12127041, 12377985, 12627041 and 62 more]; tartrazine [PMID 22562034]; tea tree oil [PMID 31393563]; tebuconazole; tegaserod; teniposide; terbufos; terbutylazine [PMID 28728110]; testosterone [PMID 20403060, 20600201, 20844152, 22562034, 29625166, 33728745]; tetrachlorvinphos; tetradifon [PMID 26139245]; tetralin [PMID 15737489]; tetraphene [PMID 11922773, 12441364, 25012808]; tibolone [PMID 16720731]; tin(II) chloride (anhydrous) [PMID 12746304]; tiratricol; tolclofos-methyl [PMID 15064155]; topotecan [PMID 30818834]; toremifene; toxaphene [PMID 9168004, 9860891, 14579009, 21295777, 26022396].
ESR1 is affected by triadimefon; tributyl phosphate; tributylstannane [PMID 23523586, 23850073]; trichostatin A [PMID 17533736, 17891453, 18092350, 18264725, 19458056, 22476901]; triclocarban [PMID 18795164, 24740835]; triclosan [PMID 17992702, 18795164, 24740835]; trifloxystrobin [PMID 30818834]; trifluralin; triphenyl phosphate [PMID 24051214, 24844797, 26778350, 28728110]; tris(2-chloroethyl) phosphate [PMID 24844797]; triticonazole; valinomycin; valproic acid [PMID 19772891, 23892311, 29154799]; vinclozolin [PMID 14579009]; vorinostat [PMID 18342836, 30818834]; xanthohumol [PMID 32986415]; zearalenone [PMID 11331656, 11750080, 15084758, 19233257, 25106122, 25455890 and 6 more]; zebularine [PMID 19459041].
ESR1 is in a complex with ACYP1; ADORA1; AGR2; AGT; AHR; AICDA; AR; ARF6; ARNT; ATP4A; BCL2; BID; BLOC1S1; BMP2; BRCA1; BRD8; BTRC; C2CD3; CA12; CAD; CARM1; CATSPERE; CAV1 [PMID 19595769]; CBX3; CCDC158.
ESR1 is in a complex with CCDC47; CCL3; CCN2; CCN5; CCND1; CCNG2; CD58; CDC14A; CDH1; CDKN1A; CEBPB [PMID 18852215]; CHD9; CNOT1; COG3; CREBBP; CTNNB1 [PMID 17852416]; CTSD; CUX1; CXCL12; CYC1; CYP11A1; CYP19A1; CYP1A1; CYP1B1; CYP2A6.
ESR1 is in a complex with CYP2B6; DEK; DHX30; DNAJA3; DNAJB11; DNMT1; DNMT3B; DYSF; E2F1; EFHD2; EFR3A; EIF2S1; ENAH; EP300 [PMID 8876171, 11867769]; ESR2; EZH2; FHL2; FLNC; FOS; FOXL2; FOXM1; GIPC1; GLUD1; GLUD2; GNA12.
ESR1 is in a complex with GNAQ; GNB3; GPC4; GREB1; GSK3B; GSN; H1-3; H19; HELZ2; HOTAIR; HOXA10; HOXB9; HOXC6; HR; HSD17B10; HSD3B1; HSF2; HSP90AA5P; HSP90AB2P; HSPA7; HSPB1; HSPB8; IDH3A; IGF1; IGF1R [PMID 14764897].
ESR1 is in a complex with ILK; INF2; ITGB3BP; ITIH5; ITPR1; JAK1; JMJD1C; JPT2; JUN [PMID 11477071]; JUND; KARS1; KAT5; KDM1A; KDM2A; KDM4B; KHDRBS2; KIF11; KIFC1; KLRC1; KLRC3; KMT2B; KMT2D; KMT2E; KRT28; KRT33B.
ESR1 is in a complex with KRT72; KRT78; KRT85; L1CAM-AS1; LANCL1; LCN2; LCOR; LDHA; LLGL2; LMNB2; LRRFIP1; MAGOH; MAP4K3; MAPK12; MED1 [PMID 11867769, 11931763]; MED25; MEN1; MGMT; MMP1; MTA1 [PMID 12527756]; MYBPH; MYC; MYZAP; N4BP3; NAPA.
ESR1 is in a complex with NCOA1 [PMID 8876171, 11867769]; NCOA2 [PMID 11265755, 12630920, 14681455, 26733313]; NCOA3 [PMID 15808510, 16331275]; NCOA6; NCOR1; NCOR2; NDUFS3; NELFB; NELFE; NEMF; NFKBIB; NKD1; NME1; NOTCH2; NOTCH2NLA; NR0B1; NR0B2; NR2E3; NRBF2; NRIP1; NSD1; NTPCR; P2RX4; PABPN1; PAK6.
ESR1 is in a complex with PAPSS1; PARK7; PDK3; PELP1; PGAM4; PGR; PHB2; PIAS1; PLEKHG3; PNRC1; PNRC2; POR; POU5F1; PPARA; PPARGC1A; PPARGC1B; PPP1CC; PPRC1; PRAME; PRDM2; PROX1; PSME3; PTGS2; PUF60; RAB11FIP1.
ESR1 is in a complex with RAB39B; RABEP1; RAD9A; RARA; RBBP7; RBL2; RELA [PMID 16331275]; RERG; RFFL; RORA; RPS20; SCAND1; SEMG1; SERPINB9; SF1; SHC1 [PMID 14764897]; SIN3A; SLC25A1; SLC30A9; SMC4; SMPDL3B; SMYD1; SNRPF; SOCS3; SORBS1.
ESR1 is in a complex with SP1 [PMID 10681512]; SP140L; SPAG1; SPATA13; SPTB; SRC [PMID 15020686]; SRPRB; STUB1; SYT12; TBL1XR1; TERT; TFAP2C; TFF1; TFF2; TGFB1I1; THEM6; THRAP3; TIPARP; TMEM121B; TMEM205; TMOD2; TOMM70; TP53 [PMID 10766163]; TRAF6; TRERF1.
ESR1 is in a complex with TRIM2; TRIM24; TRIP4; TRRAP [PMID 11931763]; TSC22D3; TSFM; TSKU; TSPYL5; TTF1; TUBA8; TUBB2A; TXNRD1; UBE2I; UBE3A; VIM; WIPI1; XBP1; ZNHIT3.